Organism: Homo sapiens
Source: DisGeNet, disease

Members (14):
- CASP3, CAT, CHRM2, GRM5, HGF, INSR, LEPR, MME, MMP2, MMP9, NTF3, SGK1, TGFB1, TLR4

Category: Diabetic Polyneuropathies